Reaction: UDP + nLc5Cer = Paragloboside + UDP-D-galactose
Not balanced or not checked.

The same reaction in each source database:
- KEGG: UDP-D-galactose + Paragloboside <=> UDP + IV3Gala-nLc4-Cer

Names: N-acetyllactosaminide 3-alpha-galactosyltransferase
EC numbers: 2.4.1.87 (N-acetyllactosaminide 3-alpha-galactosyltransferase)
Source identifiers: KEGG R05978
MetaNetX MNXR109969
